Glycerol degradation via glycerol kinase pathway in Francisella tularensis subsp. tularensis (strain WY96-3418)

Class: Polyol metabolism

Sub-pathway: sn-glycerol 3-phosphate from glycerol
Step 1 of 1: Glycerol kinase, gene glpK (FTW_0219), UniProt A4IW85, EC 2.7.1.30
  glycerol + ATP = sn-glycerol 3-phosphate + ADP + H(+) [RHEA:21644]
  Regulation: Inhibited by fructose 1,6-bisphosphate (FBP).
  Function: Key enzyme in the regulation of glycerol uptake and metabolism. Catalyzes the phosphorylation of glycerol to yield sn-glycerol 3-phosphate.
  Evidence for the pathway: by sequence model
